PRLR (prolactin receptor)
Homo sapiens, PhosphoSitePlus regulatory sites

Protein type: Membrane protein, integral; Receptor, cytokine
UniProt: P16471

Modified sites with a known effect (2):
- S349 phosphorylation: YLDPDTDsGRGSCDS | function: receptor internalization, induced; protein degradation; molecular association, regulation; ubiquitination; phosphorylation | process: cell motility, altered; transcription, altered; cell growth, altered | protein binding: BTRC (induced); FBW1B (induced) | PMID 15082796; 16278670; 18252943; 19276348
- T415 phosphorylation: AGGSKCStWPLPQPS | function: molecular association, regulation; phosphorylation | process: transcription, altered | protein binding: 14-3-3 zeta (induced); 14-3-3 gamma (induced) | note: phosphorylation reduces tyrosine phosphorylation after prolactin stimulation as well as activation of ERK and AKT | PMID 12819209
